Organism: Yersinia pseudotuberculosis serotype I (strain IP32953)

Sub-pathway: AMP from ADP
Step 1 of 1: Adenylate kinase, gene adk (YPTB0996), UniProt Q66DP7, EC 2.7.4.3
  AMP + ATP = 2 ADP [RHEA:12973]
  Location: Cytoplasm
  Function: Catalyzes the reversible transfer of the terminal phosphate group between ATP and AMP. Plays an important role in cellular energy homeostasis and in adenine nucleotide metabolism.
  Evidence for the pathway: by sequence model

Sub-pathway: AMP from adenine
Step 1 of 1: Adenine phosphoribosyltransferase, gene apt (YPTB0991), UniProt Q66DQ2, EC 2.4.2.7
  AMP + diphosphate = 5-phospho-alpha-D-ribose 1-diphosphate + adenine [RHEA:16609]
  Location: Cytoplasm
  Evidence for the pathway: by sequence model

Pathway: AMP biosynthesis via salvage pathway (purine metabolism) in Yersinia pseudotuberculosis serotype I (strain IP32953).
